Curated chemical-gene interactions, Comparative Toxicogenomics Database
Organism: organism not stated

The compound results in increased activity of protein:
- CASP1 (PMID 17404311)

Interactions in context:
- the compound binds to and results in increased activity of NOD2 protein (PMID 16299289, 22003189)

Compound: Acetylmuramyl-Alanyl-Isoglutamine (MeSH D000119)
